4-(3-pentylamino)-2,7-dimethyl-8-(2-methyl-4-methoxyphenyl)pyrazolo(1,5-a)pyrimidine
organism not stated, Comparative Toxicogenomics Database, MeSH C417190

Interactions in context:
- 4-(3-pentylamino)-2,7-dimethyl-8-(2-methyl-4-methoxyphenyl)pyrazolo(1,5-a)pyrimidine binds to and results in decreased activity of CRHR1 protein (PMID 11641109, 15673846)
